EC 2.3.1.65: bile acid-CoA:amino acid N-acyltransferase

Reaction catalysed:
- choloyl-CoA + glycine = glycocholate + CoA + H(+)
Other names: amino acid N-choloyltransferase; BACAT; BAT; cholyl-CoA:taurine N-acyltransferase; cholyl-CoA glycine-taurine N-acyltransferase; glycine N-choloyltransferase; glycine--taurine N-acyltransferase
Comments:
- Also acts on CoA derivatives of other bile acids.
- Taurine and 2-fluoro-beta-alanine can act as substrates, but more slowly.
- Can also conjugate fatty acids to glycine and can act as a very-long-chain acyl-CoA thioesterase.
- Bile-acid--amino-acid conjugates serve as detergents in the gastrointestinal tract, solubilizing long chain fatty acids, mono-and diglycerides, fat-soluble vitamins and cholesterol.
- This is the second enzyme in a two-step process leading to the conjugation of bile acids with amino acids; the first step is the conversion of bile acids into their acyl-CoA thioesters, which is catalyzed by EC 6.2.1.7.
Class: Transferases (EC 2.-.-.-) > Acyltransferases (EC 2.3.-.-) > Transferring groups other than amino-acyl groups (EC 2.3.1.-)
Rhea reactions: choloyl-CoA + glycine = glycocholate + CoA + H(+) (RHEA:14001)

Swiss-Prot proteins (3 in 3 organisms):
- Homo sapiens (Human): BAAT (Q14032)
- Mus musculus (Mouse): Baat (Q91X34)
- Rattus norvegicus (Rat): Baat (Q63276)
